Methyl-coenzyme M reduction in Methanocaldococcus jannaschii (strain ATCC 43067 / DSM 2661 / JAL-1 / JCM 10045 / NBRC 100440) (Methanococcus jannaschii)

Class: One-carbon metabolism

Sub-pathway: methane from methyl-coenzyme M
Step 1 of 1: Methyl-coenzyme M reductase I subunit alpha, gene mcrA (MJ0846), UniProt Q58256, EC 2.8.4.1
  coenzyme B + methyl-coenzyme M => coenzyme M-coenzyme B heterodisulfide + methane [RHEA:12532]
  Cofactors: coenzyme F430
  Location: Cytoplasm
  Evidence for the pathway: by similarity
Step 1 of 1: Methyl-coenzyme M reductase I subunit beta, gene mcrB (MJ0842), UniProt Q58252, EC 2.8.4.1
  coenzyme B + methyl-coenzyme M => coenzyme M-coenzyme B heterodisulfide + methane [RHEA:12532]
  Cofactors: coenzyme F430
  Location: Cytoplasm
  Function: Component of the methyl-coenzyme M reductase (MCR) I that catalyzes the reductive cleavage of methyl-coenzyme M (CoM-S-CH3 or 2-(methylthio)ethanesulfonate) using coenzyme B (CoB or 7-mercaptoheptanoylthreonine phosphate) as reductant which results in the production of methane and the mixed heterodisulfide of CoB and CoM (CoM-S-S-CoB). This is the final step in methanogenesis.
  Evidence for the pathway: by similarity
Step 1 of 1: Methyl-coenzyme M reductase I subunit gamma, gene mcrG (MJ0845), UniProt Q58255, EC 2.8.4.1
  coenzyme B + methyl-coenzyme M => coenzyme M-coenzyme B heterodisulfide + methane [RHEA:12532]
  Cofactors: coenzyme F430
  Location: Cytoplasm
  Evidence for the pathway: by similarity
Step 1 of 1: Methyl-coenzyme M reductase II subunit alpha, gene mrtA (MJ0083), UniProt Q60391, EC 2.8.4.1
  coenzyme B + methyl-coenzyme M => coenzyme M-coenzyme B heterodisulfide + methane [RHEA:12532]
  Cofactors: coenzyme F430
  Function: Component of the methyl-coenzyme M reductase (MCR) I that catalyzes the reductive cleavage of methyl-coenzyme M (CoM-S-CH3 or 2-(methylthio)ethanesulfonate) using coenzyme B (CoB or 7-mercaptoheptanoylthreonine phosphate) as reductant which results in the production of methane and the mixed heterodisulfide of CoB and CoM (CoM-S-S-CoB). This is the final step in methanogenesis.
  Evidence for the pathway: by similarity
Step 1 of 1: Methyl-coenzyme M reductase II subunit beta, gene mrtB (MJ0081), UniProt Q60390, EC 2.8.4.1
  coenzyme B + methyl-coenzyme M => coenzyme M-coenzyme B heterodisulfide + methane [RHEA:12532]
  Cofactors: coenzyme F430
  Evidence for the pathway: by similarity
Step 1 of 1: Methyl-coenzyme M reductase II subunit gamma, gene mrtG (MJ0082), UniProt Q60387, EC 2.8.4.1
  coenzyme B + methyl-coenzyme M => coenzyme M-coenzyme B heterodisulfide + methane [RHEA:12532]
  Cofactors: coenzyme F430
  Function: Component of the methyl-coenzyme M reductase (MCR) I that catalyzes the reductive cleavage of methyl-coenzyme M (CoM-S-CH3 or 2-(methylthio)ethanesulfonate) using coenzyme B (CoB or 7-mercaptoheptanoylthreonine phosphate) as reductant which results in the production of methane and the mixed heterodisulfide of CoB and CoM (CoM-S-S-CoB). This is the final step in methanogenesis.
  Evidence for the pathway: by similarity
